Reaction: PMF (MNXM01) [side 1] + uridine 2'-phosphate (MNXM13238) [side 1] = PMF (MNXM01) [side 2] + uridine 2'-phosphate (MNXM13238) [side 2]
Mass and charge balanced. Transport between compartments.
Compounds:
- PMF (MNXM01; mnx:PMF), H, charge 1, SMILES [H+]
- uridine 2'-phosphate (MNXM13238; chebi:77802), C9H11N2O9P, charge -2, SMILES O=C1C=CN([C@@H]2O[C@H](CO)[C@@H](O)[C@H]2OP(=O)([O-])[O-])C(=O)N1

The same reaction in each source database:
- ModelSEED: H+ [outside] + Uridine 2'-phosphate [outside] = H+ [inside] + Uridine 2'-phosphate [inside]

Names: Uridine 2'-phosphate transport in via proton symport

Source identifiers: ModelSEED rxn11403
MetaNetX MNXR136675
